A drug

[Properties]
* Formula: C22H24ClN5O2. C4H4O4
* Exact mass: 541.1728
* Mol weight: 541.98

[Efficacy]
* Anti-emetic, Prokinetic, Dopamine D2 receptor antagonist

[Targets]
* DRD2

[Pathways of the targets]
* Neuroactive ligand-receptor interaction (hsa04080)
* Dopaminergic synapse (hsa04728)

[Metabolism]
* Enzyme: CYP3A4

[Class]
* Neuropsychiatric agent
* DG01478  Dopamine antagonist
* DG01474  Dopamine D2-receptor antagonist
* Gastrointestinal agent
* DG01763  Propulsive
* DG01762  Antiemetic
* Metabolizing enzyme substrate
* DG01633  CYP3A/CYP3A4 substrate
* DG02913  CYP3A4 substrate

The drug described above: Domperidone maleate
KEGG drug D07868

[Classification]
* Anatomical Therapeutic Chemical (ATC) classification > A ALIMENTARY TRACT AND METABOLISM > A03 DRUGS FOR FUNCTIONAL GASTROINTESTINAL DISORDERS > A03F PROPULSIVES > A03FA Propulsives > A03FA03 Domperidone
* Drug groups > Neuropsychiatric agent > DG01478  Dopamine antagonist > DG01474  Dopamine D2-receptor antagonist > DG00057  Domperidone
* Drug groups > Gastrointestinal agent > DG01763  Propulsive > DG00057  Domperidone
* Drug groups > Gastrointestinal agent > DG01762  Antiemetic > DG00057  Domperidone
* Drug groups > Metabolizing enzyme substrate > DG01633  CYP3A/CYP3A4 substrate > DG02913  CYP3A4 substrate > DG00057  Domperidone
* Target-based classification of drugs > G Protein-coupled receptors > Rhodopsin family > Dopamine > DRD2
* Drug metabolizing enzymes and transporters [br08309.html] > Drug metabolizing enzymes

[Comment]
* Benzamide derivative
* ATC code: A03FA03
* Chemical structure group: DG00057
* Product (DG00057): D01745<JP>

[Cross-references]
* CAS: 99497-03-7
* PubChem: 96024564
* ChEBI: 59812
* LigandBox: D07868
